Integration of nitric oxide production pathways in skeletal muscle during physical exercise
Influence of exercise training on nitric oxide pathways and their physiological effects. Jonas Benjamim, et al. Redox Biol. 2026 Mar;90(NA). PMC12906213, F2

Integration of nitric oxide production pathways in skeletal muscle during physical exercise.Figure created using BioRender.Legend: This figure demonstrates two distinct pathways for nitric oxide production integrated within skeletal muscle. Upper area (oxygen): l-arginine/NOS pathway; Lower area (oxygen-independent): NO3–NO2--NO path. Under aerobic conditions, nitric oxide is continuously produced via the oxidation of l-arginine by nitric oxide synthase. Conversely, during anaerobic or hypoxic exercise conditions, nitric oxide is synthesised through the nitrate-nitrite-nitric oxide pathway, relying on oral microbiota to reduce at least a portion of nitrate to nitrite, which subsequently forms nitric oxide independently of oxygen availability
